RHEA:44336: L-arginine-specific L-amino acid ligase

Enzyme classification: EC 6.3.2.48, L-arginine-specific L-amino acid ligase
Equation: an L-alpha-amino acid + L-arginine + ATP = L-arginyl-L-alpha-amino acid + ADP + phosphate + H(+)
Left side:
- an L-alpha-amino acid [L-α-amino acid zwitterion]: CHEBI:59869; formula C2H4NO2R, charge 0; SMILES *[C@H]([NH3+])C(=O)[O-]
- L-arginine [L-argininium(1+)]: CHEBI:32682; formula C6H15N4O2, charge 1; SMILES NC(=[NH2+])NCCC[C@H]([NH3+])C(=O)[O-]
- ATP [ATP(4−)]: CHEBI:30616; formula C10H12N5O13P3, charge -4; SMILES Nc1ncnc2c1ncn2[C@@H]1O[C@H](COP(=O)([O-])OP(=O)([O-])OP(=O)([O-])[O-])[C@@H](O)[C@H]1O
Right side:
- L-arginyl-L-alpha-amino acid [L-arginyl-L-α-amino acid(1+)]: CHEBI:84315; formula C8H17N5O3R, charge 1; SMILES *[C@H](NC(=O)[C@@H]([NH3+])CCCNC(N)=[NH2+])C(=O)[O-]
- ADP [ADP(3−)]: CHEBI:456216; formula C10H12N5O10P2, charge -3; SMILES Nc1ncnc2c1ncn2[C@@H]1O[C@H](COP(=O)([O-])OP(=O)([O-])[O-])[C@@H](O)[C@H]1O
- phosphate [hydrogenphosphate]: CHEBI:43474; formula HO4P, charge -2; SMILES O=P([O-])([O-])O
- H(+) [hydron]: CHEBI:15378; formula H, charge 1; SMILES [H+]
Reaction SMILES (left to right): *[C@H]([NH3+])C(=O)[O-].NC(=[NH2+])NCCC[C@H]([NH3+])C(=O)[O-].NC1=NC=NC2=C1N=CN2[C@@H]1O[C@H](COP(=O)([O-])OP(=O)([O-])OP(=O)([O-])[O-])[C@@H](O)[C@H]1O>>*[C@H](NC(=O)[C@@H]([NH3+])CCCNC(N)=[NH2+])C(=O)[O-].NC1=NC=NC2=C1N=CN2[C@@H]1O[C@H](COP(=O)([O-])OP(=O)([O-])[O-])[C@@H](O)[C@H]1O.O=P([O-])([O-])O.[H+]
Status: approved, chemically balanced.
Cross-references: KEGG R11085; MetaCyc RXN-16295

Enzymes curated in Swiss-Prot (1 proteins, 1 organisms):
- Bacillus subtilis: rizA, L-arginine-specific L-amino acid ligase (B5UAT8; experimental; PMID:19352016)

Literature: PMID:19352016
